Scn11a mouse PMID:22641814
Organism: Mus musculus
Type: Gene Ontology causal activity model
Gene products: Scn11a

Activities:
1. activity of Scn11a [mutant phenotype: PMID 22641814]
   part of: calcium ion transmembrane transport [PMID 22641814]
2. activity of Scn11a [mutant phenotype: PMID 22641814]
   part of: axonogenesis [PMID 22641814]
3. activity of Scn11a [direct assay: PMID 22641814]
   occurs in: axonal growth cone [PMID 22641814]
4. activity of Scn11a [direct assay: PMID 22641814]
   occurs in: axon [PMID 22641814]
Other statements:
- Scn11a
- axonogenesis
- calcium ion transmembrane transport
- molecular_function